Relations of Homo sapiens COPS6 in PhosphoSitePlus, through Pathway Commons

COPS6 has its phosphorylation controlled by AKT1 [PMID 23095642, 23421998, 26318036]; MAPK1 [PMID 26267535].